Chondroitin sulfate proteoglycan 4 (CSPG4) Signaling Pathways
Melanoma/CSPG4-Enhanced Collagen-Mediated Contact Guidance Requires Mutant Active BRAF and the CSPG4 Core Protein Cytoplasmic Domain. G. Thrivikraman, et al. Cell Mol Bioeng. 2026 Feb;19(1). PMC13031561, F6

Chondroitin sulfate proteoglycan 4 (CSPG4) Signaling Pathways. CSPG4 functions to activate two major overlapping but distinct signaling cascades: integrin/focal adhesion kinase (FAK) signaling involving binding to syntenin via the PDZ motif binding domain, and MAPK pathway signaling leading to ERK1/2 activation. Through these two branches of cytoplasmic domain signaling, CSPG4 ultimately promotes tumor migration and invasion by modifying a variety of phenotypic functions, as shown here. The figure is modified and based on previous work [31]

Candidate Homo sapiens genes, from OCR of the figure and alias matching: HGF, MITF, MMP2, CSPG4
